Organism: Mus musculus
Source: miRTarBase
Content: experimentally tested microRNA to target interactions; genes are those of the organism named

Weak evidence from HITS-CLIP, PMID 21258322 (2):
Ankub1, Tmprss3

Weak evidence from HITS-CLIP, PMID 23142080 (1):
- Elovl5 (ELOVL fatty acid elongase 5)

Weak evidence from HITS-CLIP, PMID 25083871 (3):
- Tnrc6c (trinucleotide repeat containing 6c)
- Fam91a1 (family with sequence similarity 91, member A1)
- Zfp608 (zinc finger protein 608)

microRNA: mmu-miR-190a-5p
